canavanine biosynthesis

Organisms with evidence: not recorded in this copy
Source: MetaCyc

Identifier: PWY-5
Pathway class: Non-Protein Amino Acid Biosynthesis
Expected taxonomic range: Fabaceae

Steps:
1. L-homoserine + ammonium + an oxidized unknown electron carrier => L-canaline + a reduced unknown electron carrier + H+ (RXN-25)
   no enzyme is linked to this step in the database
2. L-canaline + carbamoyl phosphate => O-ureido-L-homoserine + phosphate (EC 2.1.3.-; RXN-9)
   enzyme: canaline carbamoyltransferase, gene not recorded (protein ornithine carbamoyltransferase)
3. O-ureido-L-homoserine + L-aspartate + ATP => H+ + canavaninosuccinate + AMP + diphosphate (EC 6.3.4.5; RXN-10)
   enzyme: canavaninosuccinate synthetase, gene not recorded (protein argininosuccinate synthetase); inhibited by ATP, L-aspartate
4. canavaninosuccinate => L-canavanine + fumarate (EC 4.3.2.1; RXN-22)
   enzyme: canavaninosuccinate lyase, gene not recorded (protein argininosuccinate lyase)
